Formaldehyde degradation in Methylobacterium organophilum

Class: One-carbon metabolism

Sub-pathway: formate from formaldehyde (H(4)MPT route)
Step 3 of 5: Methenyltetrahydromethanopterin cyclohydrolase, gene mch, UniProt Q9RPW7, EC 3.5.4.27
  5,10-methenyl-5,6,7,8-tetrahydromethanopterin + H2O = N(5)-formyl-5,6,7,8-tetrahydromethanopterin + H(+) [RHEA:19053]
  Location: Cytoplasm
